Reaction: trans-Cinnamate <=> Cocaine
KEGG reaction R06745

## Equation
trans-Cinnamate <=> Cocaine

## Compounds
* trans-Cinnamate (C00423, C9H8O2)
* Cocaine (C01416, C17H21NO4)

## Pathways
* Biosynthesis of secondary metabolites (map01110)

## Comment
* enzyme not yet characterized
